Organism: Streptococcus mutans serotype c (strain ATCC 700610 / UA159)

Sub-pathway: putrescine from N-carbamoylputrescine (transferase route)
Step 1 of 1: Putrescine carbamoyltransferase, gene ptcA (SMU_262), UniProt Q8DW19, EC 2.1.3.6
  carbamoyl phosphate + putrescine = N-carbamoylputrescine + phosphate + H(+) [RHEA:21936]
  Location: Cytoplasm
  Function: Catalyzes the phosphorolysis of N-carbamoylputrescine to form carbamoyl phosphate and putrescine (Probable). Is involved in the degradation pathway of the polyamine agmatine.

Pathway: putrescine biosynthesis via agmatine pathway (amine and polyamine biosynthesis) in Streptococcus mutans serotype c (strain ATCC 700610 / UA159).
